Pathway figure: mTOR Signaling in Cardiac Physiology and Disease
Paper: mTOR Signaling in Cardiac Physiology and Disease. Sebastiano Sciarretta, et al. Circ Res. ;114(3):549-564. PMC3995130, F3

Caption: mTOR is required for cardiomyocyte growth and for the preservation of cardiac structure and function in unstressed conditions. However, partial inhibition of mTOR appears to be beneficial during the aging process. The pharmacological modulators of mTOR and the animal models with genetic modifications of the components of the mTOR signaling pathway that have been used in the studies focused on the role of mTOR in cardiac physiology are displayed.
